Genes and processes involved in the 04660.T cell receptor signalling pathway
Comparative Analysis of Global Gene Expression and Complement Components Levels in Umbilical Cord Blood from Preterm and Term Neonates: Implications for Significant Downregulation of Immune Response Pathways related to Prematurity. Dorota Gródecka-Szwajkiewicz, et al. Int J Med Sci. 2020;17(12):1840-1853. PMC7378668, F6

Genes and processes involved in the 04660.T cell receptor signalling pathway. The colour scale corresponds to log(FC) value, where FC stands for gene expression fold change when comparing samples from preterm to term neonates.

Candidate Homo sapiens genes, from OCR of the figure and alias matching: CTLA4, CD48, LCK, CBL, FYN, ZAP70, LAT, GRB2, ITK, RASGRP1, CDK4, BCL10, DAO, ICOS
